FTCD (Homo sapiens): relations recorded in HumanCyc
The pairs below are inferred automatically from reactions and complexes. Any citations are for those, not for the pair itself.

FTCD catalyses a step that follows the step catalysed by ALDH1L1 [PMID 2733692, 12815595, 18848533]; ALDH1L2 [PMID 12815595, 21238436]; ATIC [PMID 7901203, 8567683, 9378707, 10773664, 11096114, 11948179 and 3 more]; DHFR [PMID 6323448, 6504041, 12815595]; DHFR2 [PMID 2248959, 6323448, 7901203, 10773664, 12815595, 21876188]; GART [PMID 2147474, 7901203, 10773664, 11381136, 12450384, 12815595 and 1 more]; MTR [PMID 2407589, 7901203, 8968736, 8968737, 9013615, 10773664 and 1 more]; SHMT1 [PMID 8505317, 8611185, 9038835, 12815595]; SHMT2 [PMID 8999870, 12815595].
FTCD catalyses a step that precedes the step catalysed by ABAT [PMID 12815595]; CPS1 [PMID 6249820, 7248316, 12815595]; EARS2 [PMID 12815595]; EPRS1 [PMID 7901203, 8188258, 10773664, 12815595]; FPGS [PMID 1409616, 7901203, 8662720, 10773664, 10777604, 12815595]; GAD1 [PMID 1924293, 7901203, 8088791, 10673368, 10773664, 12815595 and 3 more]; GAD2 [PMID 1924293, 7901203, 8088791, 10673368, 10773664, 12815595 and 3 more]; GCLC [PMID 7826375, 7901203, 9675072, 10515893, 10733484, 10773664 and 3 more]; GCLM [PMID 7826375, 7901203, 9675072, 10515893, 10733484, 10773664 and 3 more]; GLUL [PMID 7901203, 8551033, 9359847, 10773664, 12815595, 14697341 and 3 more]; GMPR [PMID 12815595]; GMPR2 [PMID 12815595]; GNPDA1 [PMID 12815595]; GNPDA2 [PMID 12815595]; GOT1 [PMID 2225456, 3346220, 6930651, 7113743, 7460273, 12815595 and 2 more]; GOT1L1 [PMID 12815595]; GPT [PMID 1931970, 7901203, 9119391, 10773664, 11863375, 12815595]; GPT2 [PMID 11863375, 12815595]; MTHFD1 [PMID 1881876, 2786332, 12815595, 14697341]; NAGS [PMID 7126172, 12815595]; PSAT1 [PMID 7901203, 10773664, 12633500, 12815595]; RIMKLA [PMID 7901203, 10773664, 12815595, 20657015, 21454531, 21644997]; SLC17A6 [PMID 7901203, 8632143, 10773664, 11432869, 11698620, 12151341 and 3 more]; SLC17A7 [PMID 7901203, 8632143, 10773664, 11001057, 11432869, 11698620 and 5 more]; SLC17A8 [PMID 7901203, 8632143, 10773664, 11432869, 11698620, 12151341 and 4 more].
FTCD catalyses a step that precedes the step catalysed by SLC3A2 [PMID 7358676, 7901203, 10773664, 11417227, 12815595, 14770310 and 1 more]; SLC7A11 [PMID 7358676, 7901203, 10773664, 11417227, 12815595, 14770310 and 1 more].